Organism: Homo sapiens
Source: CellPhoneDB v5

Ligand -> receptor pairs (+ joins subunits):
- VIP -> VIPR1 (ligand-receptor)
- VIP -> ADCYAP1R1 (ligand-receptor)
- VIP -> VIPR2 (ligand-receptor)
- VIP -> SCTR (ligand-receptor)

Ligand-side genes: VIP (VIP peptides)
Receptor genes: ADCYAP1R1 (Pituitary adenylate cyclase-activating polypeptide type I receptor); SCTR (Secretin receptor); VIPR1 (Vasoactive intestinal polypeptide receptor 1); VIPR2 (Vasoactive intestinal polypeptide receptor 2)

Signalling family: Signaling by Vasoactive Intestinal Peptide